Pathway: L-arginine degradation via AST pathway
Organism: Salmonella gallinarum (strain 287/91 / NCTC 13346)

Class: Amino-acid degradation

Sub-pathway: L-glutamate and succinate from L-arginine
Step 2 of 5: N-succinylarginine dihydrolase, gene astB (SG1810), UniProt B5RAZ8, EC 3.5.3.23
  N(2)-succinyl-L-arginine + 2 H2O + 2 H(+) = N(2)-succinyl-L-ornithine + 2 NH4(+) + CO2 [RHEA:19533]
  Evidence for the pathway: by sequence model
Step 3 of 5: Succinylornithine transaminase, gene astC (SG1813), UniProt B5RB01, EC 2.6.1.81
  N(2)-succinyl-L-ornithine + 2-oxoglutarate = N-succinyl-L-glutamate 5-semialdehyde + L-glutamate [RHEA:16953]
  Cofactors: pyridoxal 5'-phosphate
  Evidence for the pathway: by sequence model
Step 4 of 5: N-succinylglutamate 5-semialdehyde dehydrogenase, gene astD (SG1811), UniProt B5RAZ9, EC 1.2.1.71
  N-succinyl-L-glutamate 5-semialdehyde + NAD(+) + H2O = N-succinyl-L-glutamate + NADH + 2 H(+) [RHEA:10812]
  Function: Catalyzes the NAD-dependent reduction of succinylglutamate semialdehyde into succinylglutamate.
  Evidence for the pathway: by sequence model
Step 5 of 5: Succinylglutamate desuccinylase, gene astE (SG1809), UniProt B5RAZ7, EC 3.5.1.96
  N-succinyl-L-glutamate + H2O = L-glutamate + succinate [RHEA:15169]
  Cofactors: Zn(2+)
  Evidence for the pathway: by sequence model
